IL1
Source: NetPath, through Pathway Commons. Organism: Homo sapiens.
Pathway Commons derived these pairs by rule from the database's reactions. Any PMIDs belong to those reactions, and may not test the pair.

Relations between its molecules:
- IKBKB changes the state of RELA [PMID 7739562, 7878466, 8601309, 9135156, 9150141, 9252186 and 216 more].
- IRAK1 changes the state of PELI2 [PMID 12860405, 17997719, 19264966].
- IRAK4 changes the state of IRAK1 [PMID 8599092, 10217414, 11923871, 11960013, 12217523, 12297423 and 11 more].
- TRAF6 changes the state of MAP3K7 [PMID 8638164, 10702308, 10838074, 11323434, 11460167, 12217523 and 11 more]; TAB2 [PMID 8638164, 11460167, 14592977, 14633987]; TAB3 [PMID 14633987].
- Each of UBE2N, UBE2V1 changes the state of TRAF6 [PMID 10882101, 11057907, 11460167, 12217523, 12242293, 12620219 and 13 more].
- IKBKB controls phosphorylation of DOK1 [PMID 15574499, 23749302, 27251275]; RELA [PMID 7739562, 7878466, 9150141, 9660950, 10521409, 11259436 and 192 more].
- IRAK1 controls phosphorylation of IRAK2, IRAK3 [PMID 10383454]; PELI2 [PMID 17997719, 19264966]; TOLLIP [PMID 11751856].
- IRAK4 controls phosphorylation of IRAK1 [PMID 11960013, 12217523, 12620219, 12721283, 12893815, 14625308 and 5 more].
- MAP3K2 controls phosphorylation of MAP2K4, MAP2K7 [PMID 14734742].
- MAP3K7 controls phosphorylation of MAP3K14 [PMID 10094049].
- Found in complexes with one another: CHUK, IKBKB, MAP3K2, NFKBIA, NFKBIB, RELA [PMID 9135156, 9346485, 9738011, 9751059, 9751060, 10893415 and 13 more].
- Found in complexes with one another: CHUK, MAP3K14 [PMID 9346485, 9751059, 14743216].
- Found in complexes with one another: CHUK, TRAF6.
- Found in complexes with one another: IKBKB, MAP3K3, NFKBIA, NFKBIB, RELA.
- Found in complexes with one another: IL1R1, IL1RAP, IRAK1, IRAK4 [PMID 12217523, 12496252, 12620219, 15561601].
- Found in complexes with one another: IL1R1, IL1RAP, IRAK4, MYD88 [PMID 12217523, 12620219].
- Found in complexes with one another: IL1A, IL1R1 [PMID 12620219, 15561601].
- Found in complexes with one another: IL1B, IL1R1 [PMID 12620219, 15561601].
- Found in complexes with one another: MAP3K7, TAB1, TAB2, TRAF6 [PMID 11460167, 12242293, 12620219, 14687659, 14743216, 15125833 and 4 more].
- Found in complexes with one another: IRAK1, TRAF6 [PMID 10465784, 12217523, 12496252, 12620219].
- Found in complexes with one another: SQSTM1, TRAF6 [PMID 15870274].
- Found in complexes with one another: IRAK1, IRAK4, PELI1 [PMID 12496252].
- Found in complexes with one another: IL1A, IL1R2 [PMID 15561601].
- Found in complexes with one another: PIK3R1, PIK3R2.
- Found in complexes with one another: UBE2N, UBE2V1 [PMID 11057907, 12620219, 12893815, 14681455, 16129784, 16307917 and 1 more].
- CHUK interacts with ELP1 [PMID 9751059, 10094049]; IKBKG [PMID 9751060, 10733566, 10968790, 10980203, 11057907, 11080499 and 67 more]; MAP3K14 [PMID 9244310, 9346485, 9520446, 10094049, 10887201, 11278268 and 14 more]; MAP3K3 [PMID 14636585, 14743216, 25241761]; MAP3K7 [PMID 9742107, 10094049, 10187861, 12547194, 16893890, 20200282 and 4 more]; TAB2 [PMID 15836773]; TRAF6 [PMID 15836773, 36098982].
- ECSIT interacts with TRAF6 [PMID 10465784, 29929436, 31281713].
- ELP1 interacts with MAP3K7 [PMID 10094049].
- FBXW5 interacts with MAP3K7 [PMID 19232515, 33962073].
- IKBKB interacts with MAP3K2 [PMID 14636585]; MAP3K3 [PMID 11429546, 14636585, 14743216].
- IL1A interacts with IL1R1 [PMID 2946959, 17507369]; IL1R2 [PMID 7878046, 16971486, 25241761]; IL1RAP [PMID 7775431, 9820540, 9862719, 17507369]; IRAK4, MYD88 [PMID 17507369].
- IL1B interacts with IL1R1 [PMID 2946959, 7878046, 9062193, 22426547]; IL1R2 [PMID 7878046, 20802483]; IL1RAP [PMID 7775431, 9820540, 16306937, 20802483, 22426547].
- IL1R1 interacts with IL1RAP [PMID 7775431, 9371760, 20802483, 22426547, 24735611]; IL1RN [PMID 7589429, 7867645, 9062194, 11641511, 33961781]; IRAK1 [PMID 8599092, 12242293, 12609980, 16024789, 22904187, 24735611]; IRAK2 [PMID 9374458]; MYD88 [PMID 9374458, 9430229, 9575168, 10854325, 12609980, 12659850 and 3 more]; PIK3R1 [PMID 7499252, 9360994, 9821957, 10373529]; PIK3R2 [PMID 9360994, 9821957]; TOLLIP [PMID 10854325, 17113392]; TRAF6 [PMID 12242293, 12496252, 12609980, 16286467, 20064081].
- IL1R2 interacts with IL1RAP [PMID 9862719, 20802483]; IL1RN [PMID 1834644, 7878046].
- IL1RAP interacts with IRAK1 [PMID 9371760, 9374458, 9426216, 24735611]; MYD88 [PMID 9374458, 9430229, 11880380, 17507369]; SIRPA [PMID 12483539]; TOLLIP [PMID 10854325, 17113392].
- IRAK1 interacts with IRAK4 [PMID 11960013, 12538665, 12860405, 16024789, 16951688, 17276401 and 6 more]; MAP3K7 [PMID 12242293, 17197697, 18180283, 19026643, 23244239, 35785771]; MYD88 [PMID 9430229, 10383454, 10854325, 11544529, 11960013, 11976320 and 16 more]; PELI1 [PMID 12496252, 15917247, 16884718, 16951688, 17675297, 17997719 and 5 more]; PELI2 [PMID 12370331, 12860405, 15917247, 16884718, 17675297, 19081057 and 1 more]; SQSTM1 [PMID 10747026, 12034707, 34079125]; TAB1 [PMID 12242293, 14743216]; TAB2 [PMID 11518704, 12242293, 18180283, 19675569, 23986494, 24735611 and 2 more]; TRAF6 [PMID 8837778, 9374458, 10383454, 10747026, 10920205, 11259596 and 35 more].
- IRAK2 interacts with MYD88 [PMID 9374458, 10383454, 20485341, 22011580]; TRAF6 [PMID 9374458, 10383454, 17878161, 21903422, 21988832, 26250868 and 3 more].
- IRAK4 interacts with PELI1 [PMID 12496252, 16951688, 17675297, 17997719, 19264966, 21204785 and 2 more]; TRAF6 [PMID 11960013, 12496252, 23381138].
- MAP3K14 interacts with MAP3K7 [PMID 10094049, 10807933].
- MAP3K2 interacts with MAP3K3 [PMID 14636585, 14743216, 24975362, 26496610]; NFKBIA, NFKBIB, RELA [PMID 14636585].
- MAP3K3 interacts with MAP3K7 [PMID 16260783, 19843958]; NFKBIA [PMID 10085062, 14636585]; NFKBIB, RELA [PMID 14636585]; TRAF6 [PMID 14661019, 19843958, 19903815, 25241761].
- MAP3K7 interacts with PPP6C [PMID 17079228, 19955178, 35842423]; TAB1 [PMID 8638164, 9878061, 10702308, 10838074, 12242293, 12429732 and 37 more]; TAB2 [PMID 8638164, 10882101, 11259596, 12242293, 12609980, 14633987 and 39 more]; TRAF6 [PMID 10094049, 10882101, 10921914, 11259596, 11518704, 11809792 and 32 more].
- NFKBIA interacts with RELA [PMID 7628694, 7739549, 7878004, 8139561, 8657102, 8887627 and 78 more].
- PELI1 interacts with TRAF6 [PMID 12496252, 12804775, 16951688, 29720226].
- PRKCZ interacts with TRAF6 [PMID 10747026].
- PTPN11 interacts with SIRPA [PMID 8943344, 10962556, 12483539, 15888547, 18450421, 19299420 and 2 more].
- SQSTM1 interacts with TRAF6 [PMID 10747026, 14960283, 15340068, 15870274, 16874300, 17389358 and 16 more].
- TAB1 interacts with TRAF6 [PMID 10094049, 10882101, 11518704, 11847341, 12242293, 19112497 and 3 more].
- TAB2 interacts with TRAF6 [PMID 10882101, 11259596, 11518704, 12242293, 12496252, 12609980 and 14 more].
- TAB3 interacts with TRAF6 [PMID 12496252, 14633987, 15327770, 27009840, 27497262, 36098982].

Genes (43): CHUK, DOK1, ECSIT, ELP1, FBXW5, IKBKB, IKBKG, IL1A, IL1B, IL1R1, IL1R2, IL1RAP, IL1RN, IRAK1, IRAK2, IRAK3, IRAK4, MAP2K4, MAP2K7, MAP3K14, MAP3K2, MAP3K3, MAP3K7, MYD88, NFKBIA, NFKBIB, PELI1, PELI2, PIK3R1, PIK3R2, PPP6C, PRKCZ, PTPN11, RELA, SIRPA, SQSTM1, TAB1, TAB2, TAB3, TOLLIP, TRAF6, UBE2N, UBE2V1